Hydrogen sulfide biosynthesis in Deinococcus geothermalis (strain DSM 11300 / CIP 105573 / AG-3a)

Class: Sulfur metabolism

Sub-pathway: sulfite from sulfate
Step 1 of 3: Sulfate adenylyltransferase, gene sat (Dgeo_1410), UniProt Q1IYH9, EC 2.7.7.4
  sulfate + ATP + H(+) = adenosine 5'-phosphosulfate + diphosphate [RHEA:18133]
  Evidence for the pathway: by sequence model
Step 2 of 3: Adenylyl-sulfate kinase, gene cysC (Dgeo_1408), UniProt Q1IYI1, EC 2.7.1.25
  adenosine 5'-phosphosulfate + ATP = 3'-phosphoadenylyl sulfate + ADP + H(+) [RHEA:24152]
  Evidence for the pathway: by sequence model
